Curated chemical-gene interactions, Comparative Toxicogenomics Database
Organism: Sus scrofa

The compound results in increased expression of mRNA:
- ACADL, ADAMTS8, ALDH9A1, ALOX5, ANXA8, APP, ARSK, ATP6V0D2, C12ORF57, CD109, CD47, CLU, CYP51, FBLN2, FUCA1, GABRB3, GPX6, HSD17B1, HTRA1, ITIH5, KIAA1217, KRT6A, NAALAD2, PLEKHO1, PRKD3, PRNP, RNU6, SAFB, SNORD116, SRGN, TIMP2, TMEM98, WFDC1, WNT5B (PMID 28069986)
- GCLC, GSR, GSS, GSTA1 (PMID 16792574)

The compound results in decreased expression of mRNA:
- AGPAT1, AGPS, CCNB1IP1, CLDN4, EEF2, EIF3L, FKBP1A, GRTP1, HSD17B14, MAP1S, MIOX, MKNK2, PAM16, RPL13A, SLC7A4, STXBP2, TNNI3, TRAPPC5, TRPT1 (PMID 28069986)

The compound results in increased activity of protein:
- CTH, GCLC, GSR, GSS, SOD2 (PMID 16792574)

The compound results in decreased activity of protein:
- SOD1 (PMID 16792574)

Interactions in context:
- [the compound co-treated with Folic Acid deficiency] results in increased activity of CBS protein (PMID 16792574)
- [the compound co-treated with Folic Acid deficiency] results in increased activity of CTH protein (PMID 16792574)
- [the compound co-treated with Folic Acid deficiency] results in increased activity of GCLC protein (PMID 16792574)
- [the compound co-treated with Folic Acid deficiency] results in increased expression of GCLC mRNA (PMID 16792574)
- [the compound co-treated with Folic Acid deficiency] results in increased activity of GSR protein (PMID 16792574)
- [the compound co-treated with Folic Acid deficiency] results in increased expression of GSR mRNA (PMID 16792574)
- [the compound co-treated with Folic Acid deficiency] results in increased activity of GSS protein (PMID 16792574)
- [the compound co-treated with Folic Acid deficiency] results in increased expression of GSS mRNA (PMID 16792574)
- [the compound co-treated with Folic Acid deficiency] results in increased expression of GSTA1 mRNA (PMID 16792574)
- [the compound co-treated with Folic Acid deficiency] results in decreased activity of SOD1 protein (PMID 16792574)
- [the compound co-treated with Folic Acid deficiency] results in increased activity of SOD2 protein (PMID 16792574)

Effects on cell and tissue processes:
- the compound results in decreased blastocyst growth, in Blastocyst (PMID 28069986)
- the compound results in increased negative regulation of mitochondrial membrane potential, in Blastocyst (PMID 28069986)
- the compound affects regulation of signal transduction by p53 class mediator, in Blastocyst (PMID 28069986)

Compound: Ethanol (MeSH D000431)
